Fatty acid biosynthesis; rn01100 Metabolic pathways; rn01212 Fatty acid metabolism in Acinetobacter baumannii ATCC 19606 = CIP 70.34 = JCM 6841
Subsystem of Curated model of A. baumannii ATCC 19606 (BioModels MODEL2406250008), a genome-scale metabolic model of Acinetobacter baumannii ATCC 19606 = CIP 70.34 = JCM 6841. It holds 9 reactions and 4 genes.

reaction | equation | compartment | EC | gene rule | PMID
R01624: Acetyl-CoA:[acyl-carrier-protein] S-acetyltransferase | Acetyl-CoA + Acyl-carrier protein -> Acetyl-[acyl-carrier protein] + CoA | cytoplasm | 2.3.1.38, 2.3.1.85, 2.3.1.86, 2.3.1.- | PROKKA_03462 | -
R04355: Acyl-[acyl-carrier-protein]:malonyl-[acyl-carrier-protein] C-acyltransferase (decarboxylating) | Malonyl-[acyl-carrier protein] + Acetyl-[acyl-carrier protein] <-> CO2 + Acyl-carrier protein + Acetoacetyl-[acp] | cytoplasm | 2.3.1.41, 2.3.1.85, 2.3.1.86, 2.3.1.179, 2.3.1.- | PROKKA_01021 | -
R01626: Malonyl-CoA:[acyl-carrier-protein] S-malonyltransferase | Malonyl-CoA + Acyl-carrier protein <-> Malonyl-[acyl-carrier protein] + CoA | cytoplasm | 2.3.1.39, 2.3.1.85, 2.3.1.86, 2.3.1.- | PROKKA_03248 and PROKKA_00378 | -
R04726: dodecanoyl-[acyl-carrier-protein]:malonyl-[acyl-carrier-protein] C-acyltransferase (decarboxylating) | Malonyl-[acyl-carrier protein] + Dodecanoyl-[acyl-carrier protein] -> CO2 + Acyl-carrier protein + 3-Oxotetradecanoyl-[acp] | cytoplasm | 2.3.1.41, 2.3.1.85, 2.3.1.86, 2.3.1.179, 2.3.1.- | PROKKA_01021 | -
R04952: butyryl-[acyl-carrier protein]:malonyl-[acyl-carrier-protein] C-acyltransferase (decarboxylating) | Malonyl-[acyl-carrier protein] + Butyryl-[acp] -> CO2 + Acyl-carrier protein + 3-Oxohexanoyl-[acp] | cytoplasm | 2.3.1.41, 2.3.1.85, 2.3.1.86, 2.3.1.179, 2.3.1.- | PROKKA_01021 | -
R04957: hexanoyl-[acyl-carrier protein]:malonyl-[acyl-carrier-protein] C-acyltransferase (decarboxylating) | Malonyl-[acyl-carrier protein] + Hexanoyl-[acp] -> CO2 + Acyl-carrier protein + 3-Oxooctanoyl-[acp] | cytoplasm | 2.3.1.41, 2.3.1.85, 2.3.1.86, 2.3.1.179, 2.3.1.- | PROKKA_01021 | -
R04960: Octanoyl-[acyl-carrier protein]:malonyl-[acyl-carrier-protein] C-acyltransferase (decarboxylating) | Malonyl-[acyl-carrier protein] + Octanoyl-[acp] -> CO2 + Acyl-carrier protein + 3-Oxodecanoyl-[acp] | cytoplasm | 2.3.1.41, 2.3.1.85, 2.3.1.86, 2.3.1.179, 2.3.1.- | PROKKA_01021 | -
R04963: Decanoyl-[acyl-carrier protein]:malonyl-[acyl-carrier-protein] C-acyltransferase (decarboxylating) | Malonyl-[acyl-carrier protein] + Decanoyl-[acp] -> CO2 + Acyl-carrier protein + 3-Oxododecanoyl-[acp] | cytoplasm | 2.3.1.41, 2.3.1.85, 2.3.1.86, 2.3.1.179, 2.3.1.- | PROKKA_01021 | -
R04968: Tetradecanoyl-[acyl-carrier protein]:malonyl-[acyl-carrier-protein] C-acyltransferase (decarboxylating) | Malonyl-[acyl-carrier protein] + Tetradecanoyl-[acp] -> CO2 + Acyl-carrier protein + 3-Oxohexadecanoyl-[acp] | cytoplasm | 2.3.1.41, 2.3.1.85, 2.3.1.86, 2.3.1.179, 2.3.1.- | PROKKA_01021 | -

Genes: PROKKA_03462, PROKKA_03248, PROKKA_00378, PROKKA_01021